Candidate Homo sapiens genes, from OCR of the figure and alias matching: BLNK, TEC, BTK, TRAF6, GAB2, PLCG2

Caption: Amplifying phase. Both Ca2+ oscillation-dependent and -independent nuclear factor of activated T-cells cytoplasmic 1 (NFATc1) amplification are induced. Highly conserved domain in receptor activator of nuclear factor-κB (RANK)-mediated RANK signaling and immunoreceptor tyrosine-based activation motif (ITAM) signaling lead to continuous phospholipase C (PLC)γ2 activation. Regulator of G-protein signaling 10 (RGS10) determines the Ca2+ oscillation pattern through control of PLCγ2 by competitive binding of Ca2+/calmodulin and phosphatidylinositol 3, 4, 5-trisphosphate (PIP3). Sustained Ca2+ oscillation contributes to NFATc1 amplification mediated by transcriptional auto-induction. In the Ca2+ oscillation-independent pathway, Cot kinase enhances NFATc1 stabilization through direct phosphorylation and contributes to its accumulation. ER: Endoplasmic reticulum; BLNK: B cell linker protein; SLP76: Src homology 2 domain-containing leukocyte protein of 76 kD; TRAF6: Tumor necrosis factor receptor-associated factor 6; Gab2: Grb-2-associated binder-2; IP3R: IP3 receptor; CaM: Calmodulin; Btk: Bruton's tyrosine kinase.
Paper: Molecular mechanisms of triggering, amplifying and targeting RANK signaling in osteoclasts. Yukiko Kuroda, et al. World J Orthop. 2012 Nov 18;3(11):167-174. PMC3547110, F3
Pathway figure: Amplifying phase
